Reaction: ATP + Nicotinamide nucleotide <-> NAD+ + Diphosphate (SABIO-RK)

Bos taurus: nicotinamide-nucleotide adenylyltransferase (EC 2.7.7.1).
  - ATP + Nicotinamide nucleotide => Diphosphate + NAD+; pH 7.4, 37 °C; concentration(ATP) 5e-05 to 0.002 M, Km(Nicotinamide nucleotide) 0.00011 M, Km(ATP) 2.3e-05 M, concentration(Mg2+) 0.001 M, concentration(Nicotinamide nucleotide) 5e-05 to 0.002 M
  - Diphosphate + NAD+ => ATP + Nicotinamide nucleotide; pH 7.4, 37 °C; Km(Diphosphate) 0.000167 M, concentration(Diphosphate) 5e-05 to 0.002 M, Km(NAD+) 0.00037 M, concentration(NAD+) 5e-05 to 0.002 M, concentration(Mg2+) 0.001 M
  - Nicotinamide nucleotide + ATP => NAD+ + Diphosphate; rate law Noncompetitive product inhibition; pH 7.4, 37 °C; concentration(ATP) 0.00147 M, Ki(Diphosphate) 0.00015 M, concentration(Diphosphate) 5e-05 to 0.001 M, concentration(Nicotinamide nucleotide) 0.00012 M, concentration(Mg2+) 0.001 M
Escherichia coli: nicotinamide-nucleotide adenylyltransferase (EC 2.7.7.1).
  - ATP + Nicotinamide nucleotide => NAD+ + Diphosphate; recombinant; pH 8.6, 37 °C; concentration(Nicotinamide nucleotide) 0.001 M, concentration(Mg2+) 0.013 M, Km(ATP) 1.7e-06 M, concentration(ATP) 0 to 0.001 M
Escherichia coli: nicotinamide-nucleotide adenylyltransferase (EC 2.7.7.1), nadR (P27278). Source: The Escherichia coli NadR regulator is endowed with nicotinamide mononucleotide adenylyltransferase activity (PMID 10464228).
  - ATP + Nicotinamide nucleotide => Diphosphate + NAD+; activated by Mg2+; recombinant; pH 8.6, 37 °C; concentration(ATP) 0.001 M, Km(Nicotinamide nucleotide) 0.0007 M, concentration(Nicotinamide nucleotide) 0 to 0.001 M, concentration(Mg2+) 0.013 M
Haemophilus influenzae: nicotinamide-nucleotide adenylyltransferase (EC 2.7.7.1).
  - Nicotinamide nucleotide + ATP => Diphosphate + NAD+; rate law Michaelis-Menten; recombinant; pH 7.5, 37 °C; kcat 0.92 ± 0.02 s^-1, concentration(Nicotinamide nucleotide) 2e-05 to 0.02 M, concentration(ATP) 0.0002 M, concentration(unknown compound) 0.0002 to 0.02 mg/ml, Km(Nicotinamide nucleotide) 0.00014 ± 1e-05 M
Homo sapiens: nicotinamide-nucleotide adenylyltransferase (EC 2.7.7.1).
  - Nicotinamide nucleotide + ATP => Diphosphate + NAD+; recombinant; pH 8.5, 22 °C; Km(ATP) 4e-05 M, Vmax 0.0004167 mol s^-1 g^-1, Km(Nicotinamide nucleotide) 3.4e-05 M
  - NAD+ + Diphosphate => ATP + Nicotinamide nucleotide; recombinant; pH 8.5, 22 °C; Km(NAD+) 7e-05 M, Km(Diphosphate) 0.001119 M, Vmax 5e-05 mol s^-1 g^-1
  - Nicotinamide nucleotide + ATP => Diphosphate + NAD+; recombinant; pH 8.5, 22 °C; Vmax 6e-05 mol s^-1 g^-1, Km(Nicotinamide nucleotide) 0.000209 M, Km(ATP) 2.9e-05 M
Homo sapiens: nicotinamide-nucleotide adenylyltransferase (EC 2.7.7.1), NMNAT3 (Q96T66). Source: Subcellular compartmentation and differential catalytic properties of the three human nicotinamide mononucleotide adenylyltransferase isoforms (PMID 16118205).
  - NAD+ + Diphosphate => ATP + Nicotinamide nucleotide; tissue heart; recombinant; pH 8.5, 22 °C; Vmax 0.0002133 mol s^-1 g^-1, Km(NAD+) 0.00013 M, Km(Diphosphate) 0.00039 M
Homo sapiens: nicotinamide-nucleotide adenylyltransferase (EC 2.7.7.1), NMNAT3 (Q96T66). Source: Initial-rate kinetics of human NMN-adenylyltransferases: substrate and metal ion specificity, inhibition by products and multisubstrate analogues, and isozyme contributions to NAD+ biosynthesis (PMID 17402747).
  - ATP + Nicotinamide nucleotide => Diphosphate + NAD+; tissue MCF-7 cell; inhibited by P1-(Adenosine-5')-P4-(nicotinamide-riboside-5')-triphosphate; rate law Inhibition; recombinant; pH 7.5, 30 °C; Ki(P1-(Adenosine-5')-P4-(nicotinamide-riboside-5')-triphosphate) 8.83e-05 ± 9.3e-06 M, concentration(Nicotinamide nucleotide) 3.3e-05 to 0.00013 M, concentration(P1-(Adenosine-5')-P4-(nicotinamide-riboside-5')-triphosphate) 0 to 7e-05 M, concentration(unknown compound) 2e-06 to 0.02 mg/ml, Km(Nicotinamide nucleotide) 6.62e-05 ± 8.5e-06 M, concentration(ATP) 0.00012 M, kcat 2.5 ± 0.2 s^-1
  - ATP + Nicotinamide nucleotide => NAD+ + Diphosphate; tissue MCF-7 cell; inhibited by P1-(Adenosine-5')-P4-(nicotinamide-riboside-5')-triphosphate; rate law Inhibition; recombinant; pH 7.5, 30 °C; Ki(P1-(Adenosine-5')-P4-(nicotinamide-riboside-5')-triphosphate) 3.28e-05 ± 3.9e-06 M, Km(ATP) 4.21e-05 ± 5.8e-06 M, concentration(unknown compound) 2e-06 to 0.02 mg/ml, concentration(Nicotinamide nucleotide) 0.0002 M, concentration(ATP) 2.1e-05 to 9e-05 M, concentration(P1-(Adenosine-5')-P4-(nicotinamide-riboside-5')-triphosphate) 0 to 7e-05 M, kcat 2.5 ± 0.3 s^-1
  - ATP + Nicotinamide nucleotide => Diphosphate + NAD+; tissue MCF-7 cell; inhibited by P1-(Adenosine-5')-P3-(nicotinamide-riboside-5')-triphosphate; rate law Inhibition; recombinant; pH 7.5, 30 °C; Ki(P1-(Adenosine-5')-P3-(nicotinamide-riboside-5')-triphosphate) 6.68e-05 ± 1.7e-06 M, concentration(unknown compound) 2e-06 to 0.02 mg/ml, concentration(ATP) 0.00013 M, concentration(P1-(Adenosine-5')-P3-(nicotinamide-riboside-5')-triphosphate) 0 to 7e-05 M, kcat 2.5 ± 0.2 s^-1, concentration(Nicotinamide nucleotide) 3.3e-05 to 0.000135 M, Km(Nicotinamide nucleotide) 6.62e-05 ± 8.5e-06 M
  - ATP + Nicotinamide nucleotide => NAD+ + Diphosphate; tissue MCF-7 cell; inhibited by P1-(Adenosine-5')-P3-(nicotinamide-riboside-5')-triphosphate; rate law Inhibition; recombinant; pH 7.5, 30 °C; concentration(ATP) 2.1e-05 to 9e-05 M, Km(ATP) 4.21e-05 ± 5.8e-06 M, concentration(P1-(Adenosine-5')-P3-(nicotinamide-riboside-5')-triphosphate) 0 to 7e-05 M, concentration(Nicotinamide nucleotide) 0.0002 M, Ki(P1-(Adenosine-5')-P3-(nicotinamide-riboside-5')-triphosphate) 4.06e-05 ± 1.1e-06 M, kcat 2.5 ± 0.3 s^-1, concentration(unknown compound) 2e-06 to 0.02 mg/ml
  - ATP + Nicotinamide nucleotide => NAD+ + Diphosphate; tissue MCF-7 cell; inhibited by Deamino-NAD+; rate law Competitive inhibition; recombinant; pH 7.5, 30 °C; Km(Nicotinamide nucleotide) 6.62e-05 ± 8.5e-06 M, concentration(Deamino-NAD+) 0 to 0.001 M, concentration(unknown compound) 2e-06 to 0.02 mg/ml, Ki(Deamino-NAD+) 0.0003647 ± 3.37e-05 M, kcat 2.5 ± 0.2 s^-1, concentration(Nicotinamide nucleotide) 3.3e-05 to 0.00013 M
  - Nicotinamide nucleotide + ATP => Diphosphate + NAD+; tissue MCF-7 cell; inhibited by Deamino-NAD+; rate law Mixed inhibition; recombinant; pH 7.5, 30 °C; concentration(ATP) 2.1e-05 to 8.5e-05 M, kcat 2.5 ± 0.3 s^-1, concentration(unknown compound) 2e-06 to 0.02 mg/ml, Km(ATP) 4.21e-05 ± 5.8e-06 M, concentration(Deamino-NAD+) 0 to 0.001 M, Ki(Deamino-NAD+) 0.0002051 ± 1.58e-05 M
  - ATP + Nicotinamide nucleotide => Diphosphate + NAD+; tissue MCF-7 cell; rate law Mixed product inhibition; recombinant; pH 7.5, 30 °C; concentration(Diphosphate) 0 to 0.001 M, concentration(Nicotinamide nucleotide) 3.3e-05 to 0.000135 M, concentration(unknown compound) 2e-06 to 0.02 mg/ml, Ki(Diphosphate) 0.001156 ± 9.3e-05 M, Km(Nicotinamide nucleotide) 6.62e-05 ± 8.5e-06 M, kcat 2.5 ± 0.2 s^-1
  - ATP + Nicotinamide nucleotide => Diphosphate + NAD+; tissue MCF-7 cell; rate law Mixed product inhibition; recombinant; pH 7.5, 30 °C; concentration(ATP) 2.1e-05 to 8.5e-05 M, kcat 2.5 ± 0.3 s^-1, concentration(Diphosphate) 0 to 0.001 M, Km(ATP) 4.21e-05 ± 5.8e-06 M, concentration(unknown compound) 2e-06 to 0.02 mg/ml, Ki(Diphosphate) 0.000334 ± 2.35e-05 M
  - ATP + Nicotinamide nucleotide => Diphosphate + NAD+; tissue MCF-7 cell; inhibited by P1-(Adenosine-5')-P4-(nicotinamide-riboside-5')-triphosphate; rate law Inhibition; recombinant; pH 7.5, 30 °C; concentration(P1-(Adenosine-5')-P4-(nicotinamide-riboside-5')-triphosphate) 0 to 7e-05 M, concentration(Nicotinamide nucleotide) 3.3e-05 to 0.00019 M, Km(Nicotinamide nucleotide) 6.62e-05 ± 8.5e-06 M, Ki(P1-(Adenosine-5')-P4-(nicotinamide-riboside-5')-triphosphate) 7.36e-05 ± 5.9e-06 M, concentration(unknown compound) 2e-06 to 0.02 mg/ml, kcat 2.5 ± 0.2 s^-1, concentration(ATP) 0.00013 M
  - Nicotinamide nucleotide + ATP => Diphosphate + NAD+; tissue MCF-7 cell; inhibited by P1-(Adenosine-5')-P4-(nicotinamide-riboside-5')-triphosphate; rate law Inhibition; recombinant; pH 7.5, 30 °C; concentration(ATP) 2.1e-05 to 9e-05 M, concentration(P1-(Adenosine-5')-P4-(nicotinamide-riboside-5')-triphosphate) 0 to 7e-05 M, concentration(Nicotinamide nucleotide) 0.00019 M, Km(ATP) 4.21e-05 ± 5.8e-06 M, kcat 2.5 ± 0.3 s^-1, Ki(P1-(Adenosine-5')-P4-(nicotinamide-riboside-5')-triphosphate) 2.98e-05 ± 3.9e-06 M, concentration(unknown compound) 2e-06 to 0.02 mg/ml
  - Nicotinamide nucleotide + ATP => Diphosphate + NAD+; tissue MCF-7 cell; rate law Michaelis-Menten; recombinant; kcat 2.5 ± 0.2 s^-1, concentration(unknown compound) 2e-06 to 0.02 mg/ml, concentration(Nicotinamide nucleotide) 1.25e-05 to 0.0005 M, Km(Nicotinamide nucleotide) 6.62e-05 ± 8.5e-06 M, concentration(ATP) 0.001 M, kcat/Km(Nicotinamide nucleotide) 3.8e+04 M^-1 s^-1
  - Nicotinamide nucleotide + ATP => Diphosphate + NAD+; tissue MCF-7 cell; rate law Michaelis-Menten; recombinant; Km(ATP) 4.21e-05 ± 5.8e-06 M, concentration(Nicotinamide nucleotide) 0.001 M, kcat/Km(ATP) 5.8e+04 M^-1 s^-1, kcat 2.5 ± 0.3 s^-1, concentration(ATP) 1.25e-05 to 0.0005 M, concentration(unknown compound) 2e-06 to 0.02 mg/ml
Homo sapiens: nicotinamide-nucleotide adenylyltransferase (EC 2.7.7.1), NMNAT2 (Q9BZQ4). Source: Subcellular compartmentation and differential catalytic properties of the three human nicotinamide mononucleotide adenylyltransferase isoforms (PMID 16118205).
  - Nicotinamide nucleotide + ATP => NAD+ + Diphosphate; tissue brain; recombinant; pH 8.5, 22 °C; Km(ATP) 0.000204 M, Km(Nicotinamide nucleotide) 3.2e-05 M, Vmax 1.833e-05 mol s^-1 g^-1
Homo sapiens: nicotinamide-nucleotide adenylyltransferase (EC 2.7.7.1), NMNAT2 (Q9BZQ4). Source: Initial-rate kinetics of human NMN-adenylyltransferases: substrate and metal ion specificity, inhibition by products and multisubstrate analogues, and isozyme contributions to NAD+ biosynthesis (PMID 17402747).
  - ATP + Nicotinamide nucleotide => Diphosphate + NAD+; tissue brain; inhibited by P1-(Adenosine-5')-P4-(nicotinamide-riboside-5')-triphosphate; rate law Inhibition; recombinant; pH 7.5, 30 °C; Km(ATP) 8.89e-05 ± 1.83e-05 M, kcat 8.8 ± 0.4 s^-1, concentration(Nicotinamide nucleotide) 6.6e-05 M, concentration(P1-(Adenosine-5')-P4-(nicotinamide-riboside-5')-triphosphate) 0 to 7e-05 M, concentration(unknown compound) 2e-06 to 0.02 mg/ml, concentration(ATP) 4.5e-05 to 0.00018 M, Ki(P1-(Adenosine-5')-P4-(nicotinamide-riboside-5')-triphosphate) 0.0001745 ± 1.65e-05 M
  - Nicotinamide nucleotide + ATP => Diphosphate + NAD+; tissue brain; inhibited by P1-(Adenosine-5')-P4-(nicotinamide-riboside-5')-triphosphate; rate law Inhibition; recombinant; pH 7.5, 30 °C; concentration(Nicotinamide nucleotide) 1.1e-05 to 4.5e-05 M, Ki(P1-(Adenosine-5')-P4-(nicotinamide-riboside-5')-triphosphate) 0.0003283 ± 6.79e-05 M, concentration(unknown compound) 2e-06 to 0.02 mg/ml, concentration(P1-(Adenosine-5')-P4-(nicotinamide-riboside-5')-triphosphate) 0 to 7e-05 M, concentration(ATP) 0.00018 M, kcat 8.8 ± 0.3 s^-1, Km(Nicotinamide nucleotide) 2.13e-05 ± 2.7e-06 M
  - Nicotinamide nucleotide + ATP => Diphosphate + NAD+; tissue MCF-7 cell; inhibited by P1-(Adenosine-5')-P4-(nicotinamide-riboside-5')-triphosphate; rate law Inhibition; recombinant; pH 7.5, 30 °C; concentration(Nicotinamide nucleotide) 1.1e-05 to 4.5e-05 M, concentration(ATP) 0.00027 M, Km(Nicotinamide nucleotide) 2.13e-05 ± 2.7e-06 M, concentration(P1-(Adenosine-5')-P4-(nicotinamide-riboside-5')-triphosphate) 0 to 7e-05 M, kcat 8.8 ± 0.3 s^-1, Ki(P1-(Adenosine-5')-P4-(nicotinamide-riboside-5')-triphosphate) 2.58e-05 ± 3.2e-06 M, concentration(unknown compound) 2e-06 to 0.02 mg/ml
  - Nicotinamide nucleotide + ATP => Diphosphate + NAD+; tissue brain; inhibited by P1-(Adenosine-5')-P3-(nicotinamide-riboside-5')-triphosphate; rate law Inhibition; recombinant; pH 7.5, 30 °C; concentration(Nicotinamide nucleotide) 6.6e-05 M, Ki(P1-(Adenosine-5')-P3-(nicotinamide-riboside-5')-triphosphate) 3.59e-05 ± 6.5e-06 M, concentration(unknown compound) 2e-06 to 0.02 mg/ml, concentration(P1-(Adenosine-5')-P3-(nicotinamide-riboside-5')-triphosphate) 0 to 7e-05 M, concentration(ATP) 4.5e-05 to 0.00018 M, Km(ATP) 8.89e-05 ± 1.83e-05 M, kcat 8.8 ± 0.4 s^-1
  - Nicotinamide nucleotide + ATP => Diphosphate + NAD+; tissue brain; inhibited by P1-(Adenosine-5')-P3-(nicotinamide-riboside-5')-triphosphate; rate law Inhibition; recombinant; pH 7.5, 30 °C; concentration(ATP) 0.00018 M, concentration(Nicotinamide nucleotide) 1.1e-05 to 4.5e-05 M, concentration(unknown compound) 2e-06 to 0.02 mg/ml, Km(Nicotinamide nucleotide) 2.13e-05 ± 2.7e-06 M, concentration(P1-(Adenosine-5')-P3-(nicotinamide-riboside-5')-triphosphate) 0 to 7e-05 M, kcat 8.8 ± 0.3 s^-1, Ki(P1-(Adenosine-5')-P3-(nicotinamide-riboside-5')-triphosphate) 3.15e-05 ± 6.4e-06 M
  - ATP + Nicotinamide nucleotide => NAD+ + Diphosphate; tissue brain; inhibited by Deamino-NAD+; rate law Competitive inhibition; recombinant; pH 7.5, 30 °C; concentration(ATP) 4.5e-05 to 0.00018 M, Ki(Deamino-NAD+) 2.3e-05 ± 7e-07 M, Km(ATP) 8.89e-05 ± 1.83e-05 M, concentration(unknown compound) 2e-06 to 0.02 mg/ml, kcat 8.8 ± 0.4 s^-1, concentration(Deamino-NAD+) 0 to 0.001 M
  - ATP + Nicotinamide nucleotide => NAD+ + Diphosphate; tissue brain; inhibited by Deamino-NAD+; rate law Mixed inhibition; recombinant; pH 7.5, 30 °C; concentration(Nicotinamide nucleotide) 1.1e-05 to 4.5e-05 M, concentration(Deamino-NAD+) 0 to 0.001 M, concentration(unknown compound) 2e-06 to 0.02 mg/ml, Km(Nicotinamide nucleotide) 2.13e-05 ± 2.7e-06 M, Ki(Deamino-NAD+) 4.1e-05 ± 1.1e-06 M, kcat 8.8 ± 0.3 s^-1
  - Nicotinamide nucleotide + ATP => NAD+ + Diphosphate; tissue brain; rate law Mixed product inhibition; recombinant; pH 7.5, 30 °C; concentration(ATP) 4.5e-05 to 0.00018 M, kcat 8.8 ± 0.4 s^-1, concentration(unknown compound) 2e-06 to 0.02 mg/ml, concentration(Diphosphate) 0 to 0.001 M, Km(ATP) 8.89e-05 ± 1.83e-05 M, Ki(Diphosphate) 0.0003612 ± 3.94e-05 M
  - ATP + Nicotinamide nucleotide => NAD+ + Diphosphate; tissue brain; rate law Mixed product inhibition; recombinant; pH 7.5, 30 °C; Ki(Diphosphate) 0.0001607 ± 1.64e-05 M, concentration(Diphosphate) 0 to 0.001 M, kcat 8.8 ± 0.3 s^-1, concentration(unknown compound) 2e-06 to 0.02 mg/ml, Km(Nicotinamide nucleotide) 2.13e-05 ± 2.7e-06 M, concentration(Nicotinamide nucleotide) 1.1e-05 to 4.5e-05 M
  - Nicotinamide nucleotide + ATP => NAD+ + Diphosphate; tissue brain; inhibited by P1-(Adenosine-5')-P4-(nicotinamide-riboside-5')-triphosphate; rate law Inhibition; recombinant; pH 7.5, 30 °C; Ki(P1-(Adenosine-5')-P4-(nicotinamide-riboside-5')-triphosphate) 2.42e-05 ± 3.2e-06 M, concentration(unknown compound) 2e-06 to 0.02 mg/ml, concentration(P1-(Adenosine-5')-P4-(nicotinamide-riboside-5')-triphosphate) 0 to 7e-05 M, concentration(Nicotinamide nucleotide) 7e-05 M, Km(ATP) 8.89e-05 ± 1.83e-05 M, kcat 8.8 ± 0.4 s^-1, concentration(ATP) 4.5e-05 to 0.00018 M
  - Nicotinamide nucleotide + ATP => Diphosphate + NAD+; tissue brain; rate law Michaelis-Menten; recombinant; concentration(Nicotinamide nucleotide) 1.25e-05 to 0.0005 M, concentration(ATP) 0.001 M, kcat/Km(Nicotinamide nucleotide) 4.11e+05 M^-1 s^-1, Km(Nicotinamide nucleotide) 2.13e-05 ± 2.7e-06 M, kcat 8.8 ± 0.3 s^-1, concentration(unknown compound) 2e-06 to 0.02 mg/ml
  - ATP + Nicotinamide nucleotide => Diphosphate + NAD+; tissue brain; rate law Michaelis-Menten; recombinant; Km(ATP) 8.89e-05 ± 1.83e-05 M, concentration(Nicotinamide nucleotide) 0.001 M, concentration(unknown compound) 2e-06 to 0.02 mg/ml, kcat/Km(ATP) 9.9e+04 M^-1 s^-1, kcat 8.8 ± 0.4 s^-1, concentration(ATP) 1.25e-05 to 0.0005 M
Homo sapiens: nicotinamide-nucleotide adenylyltransferase (EC 2.7.7.1), NMNAT1 (Q9HAN9). Source: Subcellular compartmentation and differential catalytic properties of the three human nicotinamide mononucleotide adenylyltransferase isoforms (PMID 16118205).
  - NAD+ + Diphosphate => ATP + Nicotinamide nucleotide; recombinant; pH 8.5, 22 °C; Km(NAD+) 5.9e-05 M, Km(Diphosphate) 0.000937 M, Vmax 0.001008 mol s^-1 g^-1
Homo sapiens: nicotinamide-nucleotide adenylyltransferase (EC 2.7.7.1), NMNAT1 (Q9HAN9). Source: Initial-rate kinetics of human NMN-adenylyltransferases: substrate and metal ion specificity, inhibition by products and multisubstrate analogues, and isozyme contributions to NAD+ biosynthesis (PMID 17402747).
  - ATP + Nicotinamide nucleotide => NAD+ + Diphosphate; tissue MCF-7 cell; inhibited by P1-(Adenosine-5')-P4-(nicotinamide-riboside-5')-triphosphate; rate law Inhibition; recombinant; pH 7.5, 30 °C; concentration(P1-(Adenosine-5')-P4-(nicotinamide-riboside-5')-triphosphate) 0 to 7e-05 M, Km(ATP) 5.85e-05 ± 4.2e-06 M, concentration(Nicotinamide nucleotide) 6.6e-05 M, concentration(unknown compound) 2e-06 to 0.02 mg/ml, Ki(P1-(Adenosine-5')-P4-(nicotinamide-riboside-5')-triphosphate) 5.91e-05 ± 5.6e-06 M, kcat 53.9 ± 1.4 s^-1, concentration(ATP) 3e-05 to 0.00013 M
  - Nicotinamide nucleotide + ATP => NAD+ + Diphosphate; tissue MCF-7 cell; inhibited by P1-(Adenosine-5')-P4-(nicotinamide-riboside-5')-triphosphate; rate law Inhibition; recombinant; pH 7.5, 30 °C; concentration(ATP) 0.00018 M, concentration(P1-(Adenosine-5')-P4-(nicotinamide-riboside-5')-triphosphate) 0 to 7e-05 M, concentration(Nicotinamide nucleotide) 1.1e-05 to 4.5e-05 M, kcat 53.8 ± 3.4 s^-1, concentration(unknown compound) 2e-06 to 0.02 mg/ml, Km(Nicotinamide nucleotide) 2.23e-05 ± 2.6e-06 M, Ki(P1-(Adenosine-5')-P4-(nicotinamide-riboside-5')-triphosphate) 6.79e-05 ± 9.2e-06 M
  - ATP + Nicotinamide nucleotide => Diphosphate + NAD+; tissue MCF-7 cell; inhibited by P1-(Adenosine-5')-P4-(nicotinamide-riboside-5')-triphosphate; rate law Inhibition; recombinant; pH 7.5, 30 °C; Ki(P1-(Adenosine-5')-P4-(nicotinamide-riboside-5')-triphosphate) 4.92e-05 ± 5.4e-06 M, Km(ATP) 5.85e-05 ± 4.2e-06 M, concentration(unknown compound) 2e-06 to 0.02 mg/ml, concentration(Nicotinamide nucleotide) 6.6e-05 M, kcat 53.9 ± 1.4 s^-1, concentration(P1-(Adenosine-5')-P4-(nicotinamide-riboside-5')-triphosphate) 0 to 7e-05 M, concentration(ATP) 2.8e-05 to 0.00012 M
  - ATP + Nicotinamide nucleotide => Diphosphate + NAD+; tissue MCF-7 cell; inhibited by P1-(Adenosine-5')-P4-(nicotinamide-riboside-5')-triphosphate; rate law Inhibition; recombinant; pH 7.5, 30 °C; concentration(P1-(Adenosine-5')-P4-(nicotinamide-riboside-5')-triphosphate) 0 to 7e-05 M, Km(Nicotinamide nucleotide) 2.23e-05 ± 2.6e-06 M, concentration(unknown compound) 2e-06 to 0.02 mg/ml, kcat 53.8 ± 3.4 s^-1, concentration(ATP) 0.00018 M, Ki(P1-(Adenosine-5')-P4-(nicotinamide-riboside-5')-triphosphate) 3.11e-05 ± 3e-06 M, concentration(Nicotinamide nucleotide) 1.1e-05 to 4.5e-05 M
  - ATP + Nicotinamide nucleotide => Diphosphate + NAD+; tissue MCF-7 cell; inhibited by P1-(Adenosine-5')-P3-(nicotinamide-riboside-5')-triphosphate; rate law Inhibition; recombinant; pH 7.5, 30 °C; concentration(unknown compound) 2e-06 to 0.02 mg/ml, kcat 53.9 ± 1.4 s^-1, concentration(ATP) 2.8e-05 to 0.00012 M, concentration(Nicotinamide nucleotide) 7e-05 M, Ki(P1-(Adenosine-5')-P3-(nicotinamide-riboside-5')-triphosphate) 5.63e-05 ± 1.8e-06 M, Km(ATP) 5.85e-05 ± 4.2e-06 M, concentration(P1-(Adenosine-5')-P3-(nicotinamide-riboside-5')-triphosphate) 0 to 7e-05 M
  - Nicotinamide nucleotide + ATP => NAD+ + Diphosphate; tissue MCF-7 cell; inhibited by P1-(Adenosine-5')-P3-(nicotinamide-riboside-5')-triphosphate; rate law Inhibition; recombinant; pH 7.5, 30 °C; kcat 53.8 ± 3.4 s^-1, concentration(P1-(Adenosine-5')-P3-(nicotinamide-riboside-5')-triphosphate) 0 to 7e-05 M, concentration(Nicotinamide nucleotide) 1.1e-05 to 4.5e-05 M, concentration(ATP) 0.00018 M, Ki(P1-(Adenosine-5')-P3-(nicotinamide-riboside-5')-triphosphate) 8.9e-05 ± 2.1e-05 M, concentration(unknown compound) 2e-06 to 0.02 mg/ml, Km(Nicotinamide nucleotide) 2.23e-05 ± 2.6e-06 M
  - Nicotinamide nucleotide + ATP => NAD+ + Diphosphate; tissue MCF-7 cell; inhibited by Deamino-NAD+; rate law Competitive inhibition; recombinant; pH 7.5, 30 °C; concentration(ATP) 2.8e-05 to 0.00012 M, kcat 53.9 ± 1.4 s^-1, concentration(unknown compound) 2e-06 to 0.02 mg/ml, concentration(Deamino-NAD+) 0 to 0.001 M, Km(ATP) 5.85e-05 ± 4.2e-06 M, Ki(Deamino-NAD+) 0.0003055 ± 9.4e-06 M
  - ATP + Nicotinamide nucleotide => NAD+ + Diphosphate; tissue MCF-7 cell; inhibited by Deamino-NAD+; rate law Mixed inhibition; recombinant; pH 7.5, 30 °C; Km(Nicotinamide nucleotide) 2.23e-05 ± 2.6e-06 M, Ki(Deamino-NAD+) 0.0005025 ± 4.41e-05 M, kcat 53.8 ± 3.4 s^-1, concentration(Deamino-NAD+) 0 to 0.001 M, concentration(Nicotinamide nucleotide) 1.1e-05 to 4.5e-05 M, concentration(unknown compound) 2e-06 to 0.02 mg/ml
  - ATP + Nicotinamide nucleotide => Diphosphate + NAD+; tissue MCF-7 cell; rate law Noncompetitive product inhibition; recombinant; pH 7.5, 30 °C; Km(ATP) 5.85e-05 ± 4.2e-06 M, concentration(Diphosphate) 0 to 0.001 M, unknown 1, concentration(ATP) 2.8e-05 to 0.000119 M, Ki(Diphosphate) 0.0001753 ± 3.49e-05 M, concentration(unknown compound) 2e-06 to 0.02 mg/ml, kcat 53.9 ± 1.4 s^-1
  - Nicotinamide nucleotide + ATP => Diphosphate + NAD+; tissue MCF-7 cell; rate law Noncompetitive product inhibition; recombinant; pH 7.5, 30 °C; concentration(Diphosphate) 0 to 0.001 M, concentration(Nicotinamide nucleotide) 1.1e-05 to 4.5e-05 M, unknown 1, concentration(unknown compound) 2e-06 to 0.02 mg/ml, Km(Nicotinamide nucleotide) 2.23e-05 ± 2.6e-06 M, Ki(Diphosphate) 0.0003904 ± 4.17e-05 M, kcat 53.8 ± 3.4 s^-1
  - ATP + Nicotinamide nucleotide => NAD+ + Diphosphate; tissue MCF-7 cell; rate law Michaelis-Menten; recombinant; concentration(Nicotinamide nucleotide) 1.25e-05 to 0.0005 M, kcat/Km(Nicotinamide nucleotide) 2.41e+06 M^-1 s^-1, concentration(ATP) 0.001 M, concentration(unknown compound) 2e-06 to 0.02 mg/ml, kcat 53.8 ± 3.4 s^-1, Km(Nicotinamide nucleotide) 2.23e-05 ± 2.6e-06 M
  - ATP + Nicotinamide nucleotide => Diphosphate + NAD+; tissue MCF-7 cell; rate law Michaelis-Menten; recombinant; kcat/Km(ATP) 9.2e+05 M^-1 s^-1, kcat 53.9 ± 1.4 s^-1, concentration(ATP) 1.25e-05 to 0.0005 M, concentration(unknown compound) 2e-06 to 0.02 mg/ml, Km(ATP) 5.85e-05 ± 4.2e-06 M, concentration(Nicotinamide nucleotide) 0.001 M
Methanothermobacter thermautotrophicus: nicotinamide-nucleotide adenylyltransferase (EC 2.7.7.1), MTH_150 (O26253). Source: Mutational, Structural, and Kinetic Studies of the ATP-binding Site of Methanobacterium thermoautotrophicum Nicotinamide Mononucleotide Adenylyltransferase (PMID 12810729).
  - ATP + Nicotinamide nucleotide => Diphosphate + NAD+; pH 7.5, 65 °C; kcat/Km(ATP) 6.3e+04 ± 2000 M^-1 s^-1, kcat 10 ± 1 s^-1, Km(ATP) 0.00016 ± 2e-05 M, concentration(Nicotinamide nucleotide) 0.005 M
  - ATP + Nicotinamide nucleotide => NAD+ + Diphosphate; concentration(Nicotinamide nucleotide) 0.005 M, Km(ATP) 0.00033 ± 5e-05 M, kcat 0.5 ± 0.1 s^-1, kcat/Km(ATP) 1700 ± 200 M^-1 s^-1
  - ATP + Nicotinamide nucleotide => NAD+ + Diphosphate; Km(ATP) 0.00021 ± 2e-05 M, kcat 2.9 ± 0.1 s^-1, kcat/Km(ATP) 1.4e+04 ± 1000 M^-1 s^-1, concentration(Nicotinamide nucleotide) 0.005 M
  - ATP + Nicotinamide nucleotide => NAD+ + Diphosphate; kcat/Km(ATP) 300 ± 100 M^-1 s^-1, Km(ATP) 0.0014 ± 0.0003 M, kcat 0.4 ± 0.1 s^-1, concentration(Nicotinamide nucleotide) 0.005 M
  - ATP + Nicotinamide nucleotide => Diphosphate + NAD+; kcat 8 ± 1 s^-1, Km(ATP) 0.00046 ± 2e-05 M, kcat/Km(ATP) 1.7e+04 ± 4000 M^-1 s^-1, concentration(Nicotinamide nucleotide) 0.005 M
  - ATP + Nicotinamide nucleotide => Diphosphate + NAD+; Km(ATP) 0.0011 ± 0.0003 M, kcat 0.6 ± 0.1 s^-1, kcat/Km(ATP) 500 ± 100 M^-1 s^-1, concentration(Nicotinamide nucleotide) 0.005 M
  - Nicotinamide nucleotide + ATP => Diphosphate + NAD+; kcat 0.13 ± 0.01 s^-1, concentration(Nicotinamide nucleotide) 0.005 M, Km(ATP) 8e-05 ± 2e-05 M, kcat/Km(ATP) 1600 ± 200 M^-1 s^-1
  - ATP + Nicotinamide nucleotide => NAD+ + Diphosphate; pH 7.5, 65 °C; kcat 10 ± 1 s^-1, kcat/Km(Nicotinamide nucleotide) 1.25e+05 ± 2e+04 M^-1 s^-1, Km(Nicotinamide nucleotide) 8e-05 ± 2e-05 M, concentration(ATP) 0.005 M
  - Nicotinamide nucleotide + ATP => Diphosphate + NAD+; Km(Nicotinamide nucleotide) 0.00014 ± 2e-05 M, concentration(ATP) 0.005 M, kcat 0.5 ± 0.1 s^-1, kcat/Km(Nicotinamide nucleotide) 3600 ± 300 M^-1 s^-1
  - Nicotinamide nucleotide + ATP => NAD+ + Diphosphate; kcat/Km(Nicotinamide nucleotide) 2.2e+04 ± 2000 M^-1 s^-1, concentration(ATP) 0.005 M, kcat 2.9 ± 0.1 s^-1, Km(Nicotinamide nucleotide) 0.00013 ± 2e-05 M
  - ATP + Nicotinamide nucleotide => Diphosphate + NAD+; Km(Nicotinamide nucleotide) 0.00011 ± 2e-05 M, concentration(ATP) 0.005 M, kcat/Km(Nicotinamide nucleotide) 4000 ± 100 M^-1 s^-1, kcat 0.4 ± 0.1 s^-1
  - ATP + Nicotinamide nucleotide => Diphosphate + NAD+; kcat 8 ± 1 s^-1, concentration(ATP) 0.005 M, Km(Nicotinamide nucleotide) 0.00014 ± 2e-05 M, kcat/Km(Nicotinamide nucleotide) 5.7e+04 ± 6000 M^-1 s^-1
  - Nicotinamide nucleotide + ATP => Diphosphate + NAD+; kcat 0.6 ± 0.1 s^-1, concentration(ATP) 0.005 M, kcat/Km(Nicotinamide nucleotide) 3000 ± 500 M^-1 s^-1, Km(Nicotinamide nucleotide) 0.0002 ± 4e-05 M
Mus musculus: nicotinamide-nucleotide adenylyltransferase (EC 2.7.7.1), Nmnat1 (Q9EPA7). Source: The NAD biosynthesis pathway mediated by nicotinamide phosphoribosyltransferase regulates Sir2 activity in mammalian cells (PMID 15381699).
  - Nicotinamide nucleotide + ATP => Diphosphate + NAD+; tissue liver; recombinant; pH 7.4, 37 °C; concentration(unknown compound) 3e-05 mg/ml, kcat 20 s^-1, Vmax 0.0005683 mol s^-1 g^-1, concentration(Nicotinamide nucleotide) 2e-05 to 0.0003 M, Km(Nicotinamide nucleotide) 2.01e-05 M, concentration(ATP) 0.002 M, kcat/Km(Nicotinamide nucleotide) 9.95e+05 M^-1 s^-1
Salmonella enterica: nicotinamide-nucleotide adenylyltransferase (EC 2.7.7.1).
  - ATP + Nicotinamide nucleotide => NAD+ + Diphosphate; rate law Michaelis-Menten; recombinant; pH 8, 37 °C; concentration(ATP) 0 to 1.125e-05 M, concentration(Nicotinamide nucleotide) 0.003 M, Km(ATP) 1.2e-06 ± 4e-07 M
  - ATP + Nicotinamide nucleotide => Diphosphate + NAD+; rate law Michaelis-Menten; recombinant; pH 8, 37 °C; concentration(Nicotinamide nucleotide) 0 to 0.01 M, concentration(ATP) 0.001 M, Km(Nicotinamide nucleotide) 0.0128 ± 0.002 M
Salmonella typhimurium: nicotinamide-nucleotide adenylyltransferase (EC 2.7.7.1).
  - ATP + Nicotinamide nucleotide => Diphosphate + NAD+; rate law Michaelis-Menten; recombinant; pH 7.5, 37 °C; Km(Nicotinamide nucleotide) 0.008 ± 0.002 M, concentration(Nicotinamide nucleotide) 2e-05 to 0.02 M, kcat 0.26 ± 0.04 s^-1, concentration(ATP) 0.0002 M, concentration(unknown compound) 0.0002 to 0.02 mg/ml
Sus scrofa: nicotinamide-nucleotide adenylyltransferase (EC 2.7.7.1). Source: Nicotinamide mononucleotide adenylyltransferase of pig-liver nuclei. The effects of nicotinamide mononucleotide concentration and pH on dinucleotide synthesis (PMID 13684981).
  - ATP + Nicotinamide nucleotide => NAD+ + Diphosphate; tissue liver; rate law Michaelis-Menten; pH 4.95, 25 °C; Vmax 3.833e-06 mol s^-1 g^-1, concentration(Nicotinamide nucleotide) 0 to 0.0015 M, Km(Nicotinamide nucleotide) 0.000594 M, concentration(ATP) 0.004 M
  - ATP + Nicotinamide nucleotide => Diphosphate + NAD+; tissue liver; rate law Michaelis-Menten; pH 5.15, 25 °C; concentration(Nicotinamide nucleotide) 0 to 0.0015 M, concentration(ATP) 0.004 M, Vmax 4.45e-06 mol s^-1 g^-1, Km(Nicotinamide nucleotide) 0.00045 M
  - Nicotinamide nucleotide + ATP => Diphosphate + NAD+; tissue liver; rate law Michaelis-Menten; pH 5.53, 25 °C; Vmax 4.583e-06 mol s^-1 g^-1, concentration(ATP) 0.004 M, concentration(Nicotinamide nucleotide) 0 to 0.0015 M, Km(Nicotinamide nucleotide) 0.000187 M
  - ATP + Nicotinamide nucleotide => NAD+ + Diphosphate; tissue liver; rate law Michaelis-Menten; pH 5.85, 25 °C; Km(Nicotinamide nucleotide) 0.000139 M, concentration(ATP) 0.004 M, concentration(Nicotinamide nucleotide) 0 to 0.0015 M, Vmax 5.05e-06 mol s^-1 g^-1
  - ATP + Nicotinamide nucleotide => NAD+ + Diphosphate; tissue liver; rate law Michaelis-Menten; pH 6.21, 25 °C; concentration(ATP) 0.004 M, Vmax 5.567e-06 mol s^-1 g^-1, concentration(Nicotinamide nucleotide) 0 to 0.0015 M, Km(Nicotinamide nucleotide) 0.000105 M
  - Nicotinamide nucleotide + ATP => NAD+ + Diphosphate; tissue liver; rate law Michaelis-Menten; pH 6.66, 25 °C; Km(Nicotinamide nucleotide) 0.000108 M, concentration(ATP) 0.004 M, concentration(Nicotinamide nucleotide) 0 to 0.0015 M, Vmax 5.683e-06 mol s^-1 g^-1
  - Nicotinamide nucleotide + ATP => Diphosphate + NAD+; tissue liver; rate law Michaelis-Menten; pH 7.16, 25 °C; concentration(Nicotinamide nucleotide) 0 to 0.0015 M, Km(Nicotinamide nucleotide) 8.79e-05 M, concentration(ATP) 0.004 M, Vmax 5.467e-06 mol s^-1 g^-1
  - Nicotinamide nucleotide + ATP => NAD+ + Diphosphate; tissue liver; rate law Michaelis-Menten; pH 7.63, 25 °C; Km(Nicotinamide nucleotide) 8.77e-05 M, Vmax 5.683e-06 mol s^-1 g^-1, concentration(Nicotinamide nucleotide) 0 to 0.0015 M, concentration(ATP) 0.004 M
  - ATP + Nicotinamide nucleotide => Diphosphate + NAD+; tissue liver; rate law Michaelis-Menten; pH 7.95, 25 °C; concentration(Nicotinamide nucleotide) 0 to 0.0015 M, concentration(ATP) 0.004 M, Km(Nicotinamide nucleotide) 7.52e-05 M, Vmax 5.583e-06 mol s^-1 g^-1
  - ATP + Nicotinamide nucleotide => Diphosphate + NAD+; tissue liver; rate law Michaelis-Menten; pH 8.44, 25 °C; concentration(ATP) 0.004 M, concentration(Nicotinamide nucleotide) 0 to 0.0015 M, Km(Nicotinamide nucleotide) 7.91e-05 M, Vmax 5.7e-06 mol s^-1 g^-1
  - Nicotinamide nucleotide + ATP => NAD+ + Diphosphate; tissue liver; rate law Michaelis-Menten; pH 8.76, 25 °C; Vmax 6.017e-06 mol s^-1 g^-1, concentration(ATP) 0.004 M, Km(Nicotinamide nucleotide) 7.19e-05 M, concentration(Nicotinamide nucleotide) 0 to 0.0015 M
  - Nicotinamide nucleotide + ATP => NAD+ + Diphosphate; tissue liver; rate law Michaelis-Menten; pH 9.4, 25 °C; concentration(Nicotinamide nucleotide) 0 to 0.0015 M, Vmax 5.733e-06 mol s^-1 g^-1, Km(Nicotinamide nucleotide) 0.0001129 M, concentration(ATP) 0.004 M
  - ATP + Nicotinamide nucleotide => NAD+ + Diphosphate; tissue liver; rate law Michaelis-Menten; pH 9.55, 25 °C; concentration(Nicotinamide nucleotide) 0 to 0.0015 M, Km(Nicotinamide nucleotide) 0.000106 M, concentration(ATP) 0.004 M, Vmax 5.133e-06 mol s^-1 g^-1
  - Nicotinamide nucleotide + ATP => NAD+ + Diphosphate; tissue liver; rate law Michaelis-Menten; pH 9.77, 25 °C; Vmax 5.6e-06 mol s^-1 g^-1, Km(Nicotinamide nucleotide) 0.000201 M, concentration(ATP) 0.004 M, concentration(Nicotinamide nucleotide) 0 to 0.0015 M
  - Nicotinamide nucleotide + ATP => Diphosphate + NAD+; tissue liver; rate law Michaelis-Menten; pH 10, 25 °C; Km(Nicotinamide nucleotide) 0.00018 M, concentration(ATP) 0.004 M, concentration(Nicotinamide nucleotide) 0 to 0.0015 M, Vmax 4.617e-06 mol s^-1 g^-1
  - ATP + Nicotinamide nucleotide => Diphosphate + NAD+; tissue liver; rate law Michaelis-Menten; pH 10.35, 25 °C; concentration(ATP) 0.004 M, Vmax 4.033e-06 mol s^-1 g^-1, concentration(Nicotinamide nucleotide) 0 to 0.0015 M, Km(Nicotinamide nucleotide) 0.000298 M
  - ATP + Nicotinamide nucleotide => NAD+ + Diphosphate; tissue liver; rate law Michaelis-Menten; pH 10.55, 25 °C; concentration(ATP) 0.004 M, concentration(Nicotinamide nucleotide) 0 to 0.0015 M, Km(Nicotinamide nucleotide) 0.000336 M, Vmax 3.8e-06 mol s^-1 g^-1
  - ATP + Nicotinamide nucleotide => Diphosphate + NAD+; tissue liver; rate law Michaelis-Menten (pH-dependent); pH 4.95, 25 °C; concentration(ATP) 0.004 M, pKa 9.97 ± 0.069, Vmax 3.8e-06 to 6.017e-06 mol s^-1 g^-1, Km(Nicotinamide nucleotide) 7.94e-05 ± 3.6e-06 M, pH 4.95 to 10.55, concentration(Nicotinamide nucleotide) 0 to 0.0015 M, pKa 5.76 ± 0.048